Food Coloring Agents
Homo sapiens, Comparative Toxicogenomics Database, MeSH D005505

Food Coloring Agents results in decreased activity of protein:
- ABCB1, CYP3A4, UGT1A6 (PMID 18686201)

Food Coloring Agents binds to protein:
- ALB (PMID 38176484)

Effects on cell and tissue processes:
- [[Food Preservatives results in increased abundance of Sodium Benzoate] which co-treated with Food Coloring Agents] affects behavior (PMID 17825405)
